Reactions and enzymes of one metabolic pathway
- sterol 3beta-glucosyltransferase (EC 2.4.1.173) [Saccharomyces cerevisiae S288C ATG26; Arabidopsis thaliana UGT80A2, UGT80B1]: UDP-alpha-D-glucose + solasodine = UDP + solasodine 3-O-beta-D-glucoside + H+
   note: natural substrates
   ids: MetaCyc RXN-12123
-  (EC 2.4.1): solasodine + UDP-alpha-D-galactose = solasodine 3-O-beta-D-galactoside + UDP + H+
   note: natural substrates
   ids: MetaCyc RXN18C3-13
Gene names in square brackets are Swiss-Prot proteins with that EC number.

Pathway: solasodine glycosylation (MetaCyc pathway; reactions matched in BKMS-react)